L-histidine degradation I (MetaCyc pathway; reactions matched in BKMS-react)

1. (S)-3-(5-oxo-4,5-dihydro-3H-imidazol-4-yl)propanoate + H2O = N-formimidoyl-L-glutamate + H+
   enzyme: imidazolonepropionase (EC 3.5.2.7) [Homo sapiens AMDHD1; Mus musculus Amdhd1; Bacillus subtilis subsp. subtilis str. 168 hutI]
   note: natural substrates
   ids: KEGG R02288; MetaCyc IMIDAZOLONEPROPIONASE-RXN; BRENDA BR19259
2. L-histidine = urocanate + NH3
   enzyme: histidine ammonia-lyase (EC 4.3.1.3) [Homo sapiens HAL; Mus musculus Hal; Bacillus subtilis subsp. subtilis str. 168 hutH]
   note: natural substrates
   ids: KEGG R01168; MetaCyc HISTIDINE-AMMONIA-LYASE-RXN; SABIO-RK 11319,1406; BRENDA BR3425
3. 3-(5-oxo-4,5-dihydro-3H-imidazol-4-yl)propanoate = urocanate + H2O
   enzyme: urocanate hydratase (EC 4.2.1.49) [Homo sapiens UROC1; Mus musculus Uroc1; Bacillus subtilis subsp. subtilis str. 168 hutU]
   note: multi-step reaction   covalent intermediate with NAD+; natural substrates, multi-step reaction
   ids: KEGG R02914; MetaCyc UROCANATE-HYDRATASE-RXN; BRENDA BR428
4. N-formimidoyl-L-glutamate + H2O = L-glutamate + formamide
   enzyme: formimidoylglutamase (EC 3.5.3.8) [Bacillus subtilis subsp. subtilis str. 168 hutG]
   note: natural substrates
   ids: KEGG R02285; MetaCyc FORMIMINOGLUTAMASE-RXN; BRENDA BR26109
Gene names in square brackets are Swiss-Prot proteins with that EC number.